Target: RHOG
Organism: Homo sapiens
Identifier: P84095
Protein name: Rho-related GTP-binding protein RhoG

Regulation collected from pathway and interaction resources:
MAP3K11 (Mitogen-activated protein kinase kinase kinase 11) acts on RHOG [HPRD, PhosphoPoint; PMID 12376551]
TGFBR1 (TGF-beta receptor type-1) acts on RHOG [HPRD, PhosphoPoint; PMID 15761153]
Signalling regulators without a cited paper, each activates RHOG: ARHGEF26 [KEGG-MEDICUS, Wang]; NGF, NTRK1 [Wang]
Signalling regulators without a cited paper, each inhibits RHOG: RASA1 [Wang]
MYC (Myc proto-oncogene protein) induces transcription of RHOG [DoRothEA-A, HTRI, HTRIdb, RegNetwork, TRED, DoRothEA confidence A; PMID 12695333]
hsa-miR-124-3p targets the mRNA of RHOG [miRTarBase; PMID 22085528, 26746014, 33649803]
Binding partners, no direction known: ARHGDIA [HINT, InnateDB; PMID 11368848, 33513601, 35271311]; DOCK1 [HPRD, SPIKE, Wang; PMID 12879077, 17145710]; IQGAP2 [BioGRID, HPRD; PMID 12376551]; KTN1 [HINT, HPRD, Lit-BM-17; PMID 11162552, 11689693]

Intercellular roles and location: intracellular, plasma membrane
NetPath pathways: Brain-derived neurotrophic factor (BDNF)